scaffold protein (connect acetoacetyl-CoA thiolase and HMG-CoA synthase)
KEGG ortholog K07068
Symbol: DUF35

[Functional classification]
KEGG Orthology (KO) > Not Included in Pathway or Brite > Unclassified: metabolism > Secondary metabolism

[Genes in model organisms]
Mycobacterium tuberculosis H37Rv: Rv1628c, Rv3521

[Cross-references]
COG: COG1545

[References]
Vogeli B et al. Archaeal acetoacetyl-CoA thiolase/HMG-CoA synthase complex channels the intermediate via a fused CoA-binding site. Proc Natl Acad Sci U S A 115:3380-3385 (2018) doi:10.1073/pnas.1718649115
